L-leucine biosynthesis in Clostridium kluyveri (strain ATCC 8527 / DSM 555 / NBRC 12016 / NCIMB 10680 / K1)

Class: Amino-acid biosynthesis

Sub-pathway: L-leucine from 3-methyl-2-oxobutanoate
Step 1 of 4: 2-isopropylmalate synthase, gene leuA (CKL_2160), UniProt A5MZ76, EC 2.3.3.13
  3-methyl-2-oxobutanoate + acetyl-CoA + H2O = (2S)-2-isopropylmalate + CoA + H(+) [RHEA:21524]
  Cofactors: Mn(2+)
  Location: Cytoplasm
  Function: Catalyzes the condensation of the acetyl group of acetyl-CoA with 3-methyl-2-oxobutanoate (2-ketoisovalerate) to form 3-carboxy-3-hydroxy-4-methylpentanoate (2-isopropylmalate).
  Evidence for the pathway: by sequence model
Step 2 of 4: 3-isopropylmalate dehydratase large subunit, gene leuC (CKL_2159), UniProt A5MZ75, EC 4.2.1.33
  (2R,3S)-3-isopropylmalate = (2S)-2-isopropylmalate [RHEA:32287]
  Cofactors: [4Fe-4S] cluster
  Function: Catalyzes the isomerization between 2-isopropylmalate and 3-isopropylmalate, via the formation of 2-isopropylmaleate.
  Evidence for the pathway: by sequence model
